Curated chemical-gene interactions, Comparative Toxicogenomics Database
Organism: Homo sapiens

Interactions in context:
- [arsenite co-treated with arsenic acid co-treated with Cacodylic Acid co-treated with the compound] results in decreased expression of AKT1 mRNA (PMID 39798443)
- [arsenite co-treated with arsenic acid co-treated with Cacodylic Acid co-treated with the compound] results in increased expression of BAX mRNA (PMID 39798443)
- [arsenite co-treated with arsenic acid co-treated with Cacodylic Acid co-treated with the compound] results in decreased expression of BCL2 mRNA (PMID 39798443)
- [arsenite co-treated with arsenic acid co-treated with Cacodylic Acid co-treated with the compound] results in increased expression of CASP3 mRNA (PMID 39798443)
- [arsenite co-treated with arsenic acid co-treated with Cacodylic Acid co-treated with the compound] results in increased expression of CASP9 mRNA (PMID 39798443)
- [arsenite co-treated with arsenic acid co-treated with Cacodylic Acid co-treated with the compound] results in decreased activity of CAT protein (PMID 39798443)
- [arsenite co-treated with arsenic acid co-treated with Cacodylic Acid co-treated with the compound] results in decreased expression of MTOR mRNA (PMID 39798443)
- [arsenite co-treated with arsenic acid co-treated with Cacodylic Acid co-treated with the compound] results in decreased expression of PIK3CA mRNA (PMID 39798443)

Effects on cell and tissue processes:
- [arsenite co-treated with arsenic acid co-treated with Cacodylic Acid co-treated with the compound] results in decreased catalase activity, in Caco-2 Cells (PMID 39798443)
- [[arsenite co-treated with arsenic acid co-treated with Cacodylic Acid co-treated with the compound] results in decreased catalase activity] which results in decreased activity of CAT protein, in Caco-2 Cells (PMID 39798443)
- [arsenite co-treated with arsenic acid co-treated with Cacodylic Acid co-treated with the compound] results in decreased cellular metabolic process, in Caco-2 Cells (PMID 39798443)
- [arsenite co-treated with arsenic acid co-treated with Cacodylic Acid co-treated with the compound] results in decreased glutathione peroxidase activity, in Caco-2 Cells (PMID 39798443)
- [arsenite co-treated with arsenic acid co-treated with Cacodylic Acid co-treated with the compound] results in increased lactate dehydrogenase activity, in Caco-2 Cells, Extracellular Fluid (PMID 39798443)
- [arsenite co-treated with arsenic acid co-treated with Cacodylic Acid co-treated with the compound] results in increased lipid oxidation, in Caco-2 Cells (PMID 39798443)
- [[arsenite co-treated with arsenic acid co-treated with Cacodylic Acid co-treated with the compound] results in increased lipid oxidation] which results in increased abundance of Malondialdehyde, in Caco-2 Cells (PMID 39798443)
- [arsenite co-treated with arsenic acid co-treated with Cacodylic Acid co-treated with the compound] results in decreased superoxide dismutase activity, in Caco-2 Cells (PMID 39798443)

Compound: arsenobetaine (MeSH C038992)
